Reaction: NADH (MNXM10) + 3,4-dihydroxybenzoate (MNXM1137687) + 2 H(+) (MNXM1) + O2 (MNXM735438) = CO2 (MNXM13) + benzene-1,2,4-triol (MNXM722) + NAD(+) (MNXM8) + H2O (WATER)
Mass and charge balanced.
Compounds:
- NADH (MNXM10; chebi:57945), C21H27N7O14P2, charge -2, SMILES NC(=O)C1=CN([C@@H]2O[C@H](COP(=O)([O-])OP(=O)([O-])OC[C@H]3O[C@@H](N4C=NC5=C4N=CN=C5N)[C@H](O)[C@@H]3O)[C@@H](O)[C@H]2O)C=CC1
- 3,4-dihydroxybenzoate (MNXM1137687; chebi:36241), C7H5O4, charge -1, SMILES O=C([O-])C1=CC(O)=C(O)C=C1
- H(+) (MNXM1; mnx:PROTON), H, charge 1, SMILES [H+]
- O2 (MNXM735438; chebi:15379), O2, charge 0, SMILES O=O
- CO2 (MNXM13; chebi:16526), CO2, charge 0, SMILES O=C=O
- benzene-1,2,4-triol (MNXM722; chebi:16971), C6H6O3, charge 0, SMILES OC1=CC=C(O)C(O)=C1
- NAD(+) (MNXM8; chebi:57540), C21H26N7O14P2, charge -1, SMILES NC(=O)C1=CC=C[N+]([C@@H]2O[C@H](COP(=O)([O-])OP(=O)([O-])OC[C@H]3O[C@@H](N4C=NC5=C4N=CN=C5N)[C@H](O)[C@@H]3O)[C@@H](O)[C@H]2O)=C1
- H2O (WATER; mnx:WATER), H2O, charge 0, SMILES [H]O[H]

The same reaction in each source database:
- KEGG: 3,4-Dihydroxybenzoate + Oxygen + NADH + H+ <=> Benzene-1,2,4-triol + CO2 + NAD+ + H2O
- Rhea: 3,4-dihydroxybenzoate + NADH + O2 + 2 H(+) = benzene-1,2,4-triol + CO2 + NAD(+) + H2O
- ModelSEED: NADH + O2 + 2 H+ + Protocatechuate = H2O + NAD + CO2 + Hydroxyquinol

Names: protocatechuate,NADH:oxygen oxidoreductase (1-hydroxylating, decarboxylating); R01629; 4-hydroxybenzoate 1-hydroxylase
EC numbers: 1.13.11.-; 1.14.13.64 (4-hydroxybenzoate 1-hydroxylase)
Source identifiers: KEGG R01629, Rhea 30035, ModelSEED rxn01190
MetaNetX MNXR107097
